Regulon: RbkR regulon
Species: Metallosphaera sedula DSM 5348
Database: RegPrecise 3
Biological process: Riboflavin biosynthesis
Effector: Flavin mononucleotide
Regulator family: [Other]
Regulator locus tag: Msed_1737
Regulog: RbkR - Sulfolobales
Regulator type: Transcription factor
Size: 6 genes in 2 operons
Method: comparative genomics reconstruction; positions are relative to the first gene's start codon

Regulated operons:
- ribT. Sites: AGGAGTAGATACTAAA at -47 (score 4.3); TTTGGTATTTACCAAT at -20 (score 4.7). Genes: ribT (Msed_0426): Predicted riboflavin transporter ribT.
- ribB-ribE-ribH-arfA-pyrD. Site: ATTAGTATATACGCTT at -42 (score 5.2). Genes: ribB (Msed_0046): 3,4-dihydroxy-2-butanone 4-phosphate synthase; ribE (Msed_0047): Riboflavin synthase archaeal (EC 2.5.1.9); ribH (Msed_0048): 6,7-dimethyl-8-ribityllumazine synthase (EC 2.5.1.9); arfA (Msed_0049): GTP cyclohydrolase III (EC 3.5.4.29); pyrD (Msed_0050): Pyrimidine deaminase archaeal predicted (EC 3.5.4.26).
